# algW regulon

Organism: Pseudomonas aeruginosa PAO1
Source: Abasy Atlas

Activated targets (3):
- mucA (PA0763), anti-sigma factor MucA: strong evidence
- algD (PA3540), GDP-mannose 6-dehydrogenase AlgD: strong evidence
- algU (PA0762), RNA polymerase sigma factor AlgU: strong evidence

Regulator gene: PA4446, AlgW protein
